OR4S1 (olfactory receptor, family 4, subfamily S, member 1)
Signalling relations curated in SPIKE. Organism: Homo sapiens.

Member of: Olfactory receptors-F4 (family)